Benalaxyl
KEGG compound C10929

[Properties]
  Formula: C20H23NO3
  Exact mass: 325.1678
  Mol weight: 325.40

[Classification]
  Pesticides > Pesticides > Fungicides > Amide fungicides

[Cross-references]
  CAS: 71626-11-4
  PubChem: 13112
  NIKKAJI: J263.312D
